Organism: Rattus norvegicus
Source: miRTarBase
Content: experimentally tested microRNA to target interactions; genes are those of the organism named

Repressed targets with strong evidence (3):
- Mitf (melanocyte inducing transcription factor): Western blot; PMID 19167416
- Foxo3 (forkhead box O3): Luciferase reporter assay, Western blotting, Immunohistochemistry (IHC), qRT-PCR; PMID 33965964
- Tcf7l2 (transcription factor 7 like 2): Luciferase reporter assay, Western blotting, qRT-PCR (site GCAAAACTTTTTATGTGCCAAAAT); PMID 36523152

Weak evidence from Next Generation Sequencing (NGS), qRT-PCR, PMID 24653623 (1):
Cebpa

microRNA: rno-miR-182
